pseudouridine(54) in tRNA (cpd42643) in ModelSEED biochemistry

Formed in:
- uridine(54) in tRNA <=> pseudouridine(54) in tRNA (rxn54364)
Consumed in:
- S-Adenosyl-L-methionine + pseudouridine(54) in tRNA <=> S-Adenosyl-homocysteine + H+ + N(1)-methylpseudouridine(54) in tRNA (rxn53864)